Organism: Picosynechococcus sp. (strain ATCC 27264 / PCC 7002 / PR-6) (Agmenellum quadruplicatum)

Sub-pathway: N-acetyl-alpha-D-glucosamine 1-phosphate from alpha-D-glucosamine 6-phosphate (route II)
Step 2 of 2: Bifunctional protein GlmU, gene glmU (SYNPCC7002_A2633), UniProt B1XLT6, EC 2.7.7.23, 2.3.1.157
  alpha-D-glucosamine 1-phosphate + acetyl-CoA = N-acetyl-alpha-D-glucosamine 1-phosphate + CoA + H(+) [RHEA:13725]
  N-acetyl-alpha-D-glucosamine 1-phosphate + UTP + H(+) = UDP-N-acetyl-alpha-D-glucosamine + diphosphate [RHEA:13509]
  Cofactors: Mg(2+)
  Location: Cytoplasm
  Function: Catalyzes the last two sequential reactions in the de novo biosynthetic pathway for UDP-N-acetylglucosamine (UDP-GlcNAc). The C-terminal domain catalyzes the transfer of acetyl group from acetyl coenzyme A to glucosamine-1-phosphate (GlcN-1-P) to produce N-acetylglucosamine-1-phosphate (GlcNAc-1-P), which is converted into UDP-GlcNAc by the transfer of uridine 5-monophosphate (from uridine 5-triphosphate), a reaction catalyzed by the N-terminal domain.
  Evidence for the pathway: by sequence model

Sub-pathway: UDP-N-acetyl-alpha-D-glucosamine from N-acetyl-alpha-D-glucosamine 1-phosphate
Step 1 of 1: Bifunctional protein GlmU, gene glmU (SYNPCC7002_A2633), UniProt B1XLT6, EC 2.7.7.23, 2.3.1.157
  alpha-D-glucosamine 1-phosphate + acetyl-CoA = N-acetyl-alpha-D-glucosamine 1-phosphate + CoA + H(+) [RHEA:13725]
  N-acetyl-alpha-D-glucosamine 1-phosphate + UTP + H(+) = UDP-N-acetyl-alpha-D-glucosamine + diphosphate [RHEA:13509]
  Cofactors: Mg(2+)
  Location: Cytoplasm
  Function: Catalyzes the last two sequential reactions in the de novo biosynthetic pathway for UDP-N-acetylglucosamine (UDP-GlcNAc). The C-terminal domain catalyzes the transfer of acetyl group from acetyl coenzyme A to glucosamine-1-phosphate (GlcN-1-P) to produce N-acetylglucosamine-1-phosphate (GlcNAc-1-P), which is converted into UDP-GlcNAc by the transfer of uridine 5-monophosphate (from uridine 5-triphosphate), a reaction catalyzed by the N-terminal domain.
  Evidence for the pathway: by sequence model

Pathway: UDP-N-acetyl-alpha-D-glucosamine biosynthesis (nucleotide-sugar biosynthesis) in Picosynechococcus sp. (strain ATCC 27264 / PCC 7002 / PR-6) (Agmenellum quadruplicatum).
